Type: protein
Organism: Homo sapiens

Targets:
1. [this protein] down-regulates the activity of ATP2A1 by binding. PMID 28487373
2. [this protein] down-regulates the activity of SLN by binding. PMID 28487373
3. [this protein] is a component of Ankyrin complex (complex). PMID 22465511

Regulator: ANK1
Identifier: P16157
Protein name: Ankyrin-1